GCC1: innate immunity interactions
Curated in InnateDB. Organism: Homo sapiens.

- APP interacts with GCC1 (physical association). protein array, PMID 21832049
- ATF4 interacts with GCC1 (physical association). two hybrid, PMID 25416956
- BIRC2 interacts with GCC1 (physical association). two hybrid, PMID 25416956
- FBF1 interacts with GCC1 (physical association). pull down, T cell, embryonic kidney cell line, PMID 16189514; affinity chromatography technology, PMID 16189514
- GCC1 interacts with TRIM29 (physical association). pull down, T cell, embryonic kidney cell line, PMID 16189514; affinity chromatography technology, PMID 16189514